# ATIAS_0.3NETWORK_CLUSTER_14

Organism: Arabidopsis thaliana
Source: PlantGSEA

Enriched GO terms: plastid; mitocohndrion; response to stress; ER; response to temperature stimulus  from  Atias et al. BMC Syst Biol. 2009; 3: 86

Genes (82):
AT3G24190, EMB269, APK2A, AT5G16140, AT1G74070, SPS2, GILP, AT3G13160, OEP16-1, LACS6, SRC2, AT1G56060, ACD32.1, EMB3129, CRT1b, AT5G20220, CS26, AT4G29520, WRKY25, BZIP60, AT4G26910, NSL1, RP1, HIR2, AT3G04550,
AT3G20230, CRT1a, GER3, AT3G01830, CFM3A, ZAR1, CNX1, AT5G35735, PDIL1-2, PDIL2-3, EDD1, AT5G47070, EMB3012, PTAC15, SYP122, BIR1, AT1G74360, AT3G56290, AT4G33760, ALIS1, TOC75-III, NAC062, GRP7, ERD6, FTSZ2-2,
AT4G38550, AT3G60420, PDIL1-3, SIGE, PWD, AT1G63610, SHD, FC1, CAF1, KEA3, AT3G10840, AT3G02450, BETA-OHASE 2, AT3G06980, ATERDJ3B, PAPP2C, PDIL1-1, CRK14, PDIL2-2, UNE5, VTE1, SYCO ARATH, AT4G16660, dNK, AT3G04760,
PHS2, AT3G46110, UCP5, SEX1, UTR3, AT5G19750, EMB2083

Collection: other
